Organism: Streptococcus pneumoniae serotype 2 (strain D39 / NCTC 7466)

Sub-pathway: L-glutamate 5-semialdehyde from L-glutamate
Step 1 of 2: Glutamate 5-kinase, gene proB (SPD_0822), UniProt Q04KZ3, EC 2.7.2.11
  L-glutamate + ATP = L-glutamyl 5-phosphate + ADP [RHEA:14877]
  Location: Cytoplasm
  Evidence for the pathway: by sequence model
Step 2 of 2: Gamma-glutamyl phosphate reductase, gene proA (SPD_0823), UniProt Q04KZ2, EC 1.2.1.41
  L-glutamate 5-semialdehyde + phosphate + NADP(+) = L-glutamyl 5-phosphate + NADPH + H(+) [RHEA:19541]
  Location: Cytoplasm
  Function: Catalyzes the NADPH-dependent reduction of L-glutamate 5-phosphate into L-glutamate 5-semialdehyde and phosphate. The product spontaneously undergoes cyclization to form 1-pyrroline-5-carboxylate.
  Evidence for the pathway: by sequence model

Pathway: L-proline biosynthesis (amino-acid biosynthesis) in Streptococcus pneumoniae serotype 2 (strain D39 / NCTC 7466).
